MIR4435-2 (Homo sapiens): relations recorded in Comparative Toxicogenomics Database

MIR4435-2 is affected by sodium arsenite [PMID 34032870].